Relations of Homo sapiens RHOB in Comparative Toxicogenomics Database, through Pathway Commons
Pathway Commons computed the links between genes from records about chemicals. Many just mean that two genes share a chemical or a treatment in the cited papers.

RHOB changes the state of AKT1 [PMID 23153558].
RHOB controls expression of MMP2 [PMID 23153558].
RHOB has its expression controlled by NAT10 [PMID 35877022]; NOG [PMID 27188386]; TNF [PMID 30547786].
RHOB has its state changed by AQP7 [PMID 11972053, 32406909]; AQP9 [PMID 11972053, 19341753, 32406909]; AS3MT [PMID 28537708, 32406909]; CTSL [PMID 23968587, 32406909]; GSTO1 [PMID 16930657, 32406909]; PNP [PMID 12928150, 19248796, 32406909]; SLCO1B1 [PMID 16479312, 32406909]; SMURF1.
RHOB is affected by 17beta-estradiol [PMID 19167446, 21185374, 32145629]; 2,2',4,4',5,5'-hexachlorobiphenyl [PMID 20638727]; 3,3',4,4'-tetrachlorobiphenyl [PMID 20638727]; 5-azacytidine [PMID 18047684]; 8-Br-cAMP [PMID 22079614]; 9-cis-retinoic acid [PMID 15982314]; Arsenic [PMID 32525701]; Arsenic Trioxide [PMID 26238599]; Copper [PMID 20971185, 24690739]; Delta(9)-tetrahydrocannabinol [PMID 18454173, 29408467]; Lactic Acid [PMID 30851411]; N(alpha)-methyl-L-tryptophan [PMID 31054353]; N-benzyloxycarbonyl-L-leucyl-L-leucyl-L-leucinal [PMID 30587574, 31140275]; T-2 toxin [PMID 34581912]; Zinc deficiency [PMID 18593933]; aflatoxin B1 [PMID 20106945]; all-trans-4-oxoretinoic acid [PMID 15982314]; all-trans-retinoic acid [PMID 15982314, 16788091, 33167477]; aristolochic acid A [PMID 33212167]; arsenite(3-) [PMID 32406909]; atorvastatin [PMID 18172863]; belinostat [PMID 26272509, 27188386]; benzene [PMID 16188087, 20036648]; benzo[a]pyrene [PMID 20106945, 21569818, 22228805, 26238291, 27195522, 27901495 and 2 more]; benzo[a]pyrene diol epoxide I [PMID 20018196].
RHOB is affected by bisphenol A [PMID 20678512, 25181051, 25594700, 29275510, 32156529]; butan-1-ol [PMID 29432896]; cadmium dichloride [PMID 18974090, 26238599, 26472689]; carbamazepine [PMID 24752500]; carveol [PMID 12671036]; carvone [PMID 12671036]; celecoxib [PMID 18172863]; cetrorelix [PMID 18160741]; chloropicrin [PMID 26352163]; chloroquine [PMID 36482696]; clozapine [PMID 36482696]; cobalt dichloride [PMID 19376846]; copper(II) chloride [PMID 17211630]; curcumin [PMID 26409325]; cyclosporin A [PMID 20106945]; deguelin [PMID 33512557]; desogestrel [PMID 18160741]; diclofenac [PMID 24752500]; dihydrocarveol [PMID 12671036]; disulfiram [PMID 24690739]; dorsomorphin [PMID 27188386]; doxorubicin [PMID 29803840]; enzyme inhibitor [PMID 30587574]; ethanol [PMID 28986285]; fluvastatin [PMID 16996129].
RHOB is affected by formaldehyde [PMID 20655997, 23416264]; gallic acid [PMID 23153558]; hexadecanoic acid [PMID 30547786]; indometacin [PMID 16984733]; irinotecan [PMID 20185912]; iron dichloride [PMID 35984750]; isobutanol [PMID 29432896]; isotretinoin [PMID 15982314]; ivermectin [PMID 32959892]; leflunomide [PMID 28988120]; lovastatin [PMID 12467231, 16156861]; mercury dibromide [PMID 26272509, 27188386]; methylmercury chloride [PMID 23179753, 26272509, 27188386, 28001369]; methylparaben [PMID 31745603]; mevalonic acid [PMID 12671036]; myrtenol [PMID 12671036]; ochratoxin A [PMID 19287073]; oleic acid [PMID 30547786]; ozone [PMID 35430440]; panobinostat [PMID 26272509, 27188386]; perillic acid [PMID 12671036]; perillyl alcohol [PMID 12671036, 15959631]; perillyl aldehyde [PMID 12671036]; phenobarbital [PMID 19159669]; phenylmercury acetate [PMID 26272509, 27188386].
RHOB is affected by potassium chromate [PMID 22714537]; prothioconazole [PMID 35048155]; rigosertib [PMID 22351695]; rotenone [PMID 33512557]; sodium arsenite [PMID 12760830, 31140275, 34032870]; sulforaphane [PMID 31838189]; sunitinib [PMID 31533062]; temozolomide [PMID 31758290]; terbinafine [PMID 17172416]; testosterone enanthate [PMID 18160741]; tetrahydropalmatine [PMID 20109541]; torcetrapib [PMID 19164467, 23228038]; triadimefon [PMID 26238599]; trichostatin A [PMID 18047684, 24935251, 26272509, 27188386]; triclosan [PMID 30510588]; troglitazone [PMID 19140230]; urethane [PMID 28818685]; valproic acid [PMID 23179753, 24383497, 25979313, 26272509, 27188386, 28001369]; vorinostat [PMID 26272509, 27188386]; zoledronic acid [PMID 16996129, 20977926, 28871336].
RHOB is in a complex with G3BP1.